GUSB: pathway-derived functional interactions
Reactome functional interaction network. Organism: Homo sapiens.

- GUSB is acted on by [expression control] TFAP2A.